Diphosphoinositol tetrakisphosphate (cpd16891) in ModelSEED biochemistry

formula C6H7O24P6, charge -11

BiGG minohp, ppmi1346p

Formed in:
- ATP + Inositol 1,3,4,5,6-pentakisphosphate <=> ADP + Diphosphoinositol tetrakisphosphate (rxn13387)
Consumed in:
- H2O + Diphosphoinositol tetrakisphosphate <=> Phosphate + H+ + Inositol 1,3,4,5,6-pentakisphosphate (rxn13386)